Organism: Homo sapiens
Source: HGNC, mainclass

Members (128):
- ABI3BP, ANKFN1, ANOS1, ASTN1, ASTN2, ATF7IP, ATF7IP2, AXL, BOC, CDON, CHL1, CMYA5, CNTFR, COL12A1, COL14A1, COL20A1, COL7A1, CRLF1, CRLF2, CRLF3, CSF2RB, CSF3R, DCC, DSCAM, DSCAML1, EBI3, EGFLAM, ELFN1, ELFN2, EPOR, FANK1, FLRT1, FLRT2, FLRT3, FN1, FNDC1, FNDC3A, FNDC3B, FNDC4, FNDC5, FNDC7, FNDC8, FNDC9, FSD1, FSD1L, FSD2, GHR, IFNGR2, IGDCC3, IGDCC4
- IGF1R, IGFN1, IGSF22, IGSF9, IGSF9B, IL12RB1, IL12RB2, IL20RB, IL27RA, IL2RG, IL31RA, IL6ST, IL7R, INSR, INSRR, ITGB4, KALRN, L1CAM, LIFR, LRFN1, LRFN2, LRFN3, LRFN4, LRFN5, LRIT1, LRRN3, LRRN4, LRRN4CL, MERTK, MID1, MID2, MPL, MYLK, NCAM1, NCAM2, NEO1, NFASC, NPHS1, NRCAM, OBSCN, OSMR, PHYHIPL, PRTG, PTPRB, PTPRC, PTPRD, PTPRF, PTPRG, PTPRH, PTPRJ
- PTPRK, PTPRM, PTPRO, PTPRQ, PTPRS, PTPRT, PTPRU, PTPRZ1, ROBO1, ROBO2, ROBO3, ROBO4, ROS1, SDK1, SDK2, SNED1, SORL1, TEK, TIE1, TRIM36, TRIM42, TRIM67, TRIM9, TSPOAP1, TTN, TYRO3, USH2A, VWA1

Category: Fibronectin type III domain containing